A compound

Properties
- Formula: C12H4Cl6
- Exact mass: 357.8444
- Mol weight: 360.8782

Name of this compound: 2,2',4,4',5,5'-Hexachlorobiphenyl
KEGG compound C14201
Also called: PCB 153

Cross-references
- CAS: 35065-27-1
- PubChem: 7847011
- ChEBI: 34202
- NIKKAJI: J36.115A
